Ca12 (MGI:MGI:1923709)
GO-CAM causal activity model. Organism: Mus musculus.

Annotated activities:
- Ca12 has carbonate dehydratase activity [PMID 14660577]
- Ca12 acts causally upstream of or within regulation of pH [PMID 14660577]
- Ca12 acts causally upstream of or within carbon dioxide transport [PMID 14660577]